6-O-succinoyl-beta-D-Glc-(1->3)-beta-D-Glc-(1->6)-beta-D-Glc-(1->6)-beta-D-Glc-(1->4)-6-O-acetyl-beta-D-Glc-(1->4)-beta-D-Glc-(1->3)-alpha-D-Gal-PP-Und (cpd47236) in ModelSEED biochemistry

formula C103H165O46P2, charge -3, mass 2201.356; SMILES C/C=C(/C)CC/C=C(/C)CC/C=C(/C)CC/C=C(/C)CC/C=C(/C)CC/C=C(/C)CC/C=C(/C)CC/C=C(/C)CC/C=C(\C)CC/C=C(\C)CC/C=C(\C)COP(=O)([O-])OP(=O)([O-])O[C@H]1O[C@H](CO)[C@H](O)[C@H](O[C@@H]2O[C@H](CO)[C@@H](O[C@@H]3O[C@H](COC(C)=O)[C@@H](O[C@@H]4O[C@H](CO[C@@H]5O[C@H](CO[C@@H]6O[C@H](CO)[C@@H](O)[C@H](O[C@@H]7O[C@H](COC(=O)CCC(=O)[O-])[C@@H](O)[C@H](O)[C@H]7O)[C@H]6O)[C@@H](O)[C@H](O)[C@H]5O)[C@@H](O)[C@H](O)[C@H]4O)[C@H](O)[C@H]3O)[C@H](O)[C@H]2O)[C@H]1O; InChIKey CSLZTMITKXEHLM-YGUKRAICSA-K

Synonyms: 6-O-succinoyl-beta-D-glucosyl-(1->3)-beta-D-glucosyl-(1->6)-beta-D-glucosyl-(1->6)-beta-D-glucosyl-(1->4)-6-O-acetyl-beta-D-glucosyl-(1->4)-beta-D-glucosyl-(1->3)-alpha-D-galactosyl-diphosphoundecaprenol; succinylglucosyl-(glucosyl)3-acetylglucosyl-glucosyl-galactosyl-diphosphoundecaprenol

MetaCyc CPD-23230

Formed in:
- Succinyl-CoA + beta-D-Glc-(1->3)-beta-D-Glc-(1->6)-beta-D-Glc-(1->6)-beta-D-Glc-(1->4)-6-O-acetyl-beta-D-Glc-(1->4)-beta-D-Glc-(1->3)-alpha-D-Gal-PP-Und <=> CoA + 6-O-succinoyl-beta-D-Glc-(1->3)-beta-D-Glc-(1->6)-beta-D-Glc-(1->6)-beta-D-Glc-(1->4)-6-O-acetyl-beta-D-Glc-(1->4)-beta-D-Glc-(1->3)-alpha-D-Gal-PP-Und (rxn57287)
Consumed in:
- UDP-glucose + 6-O-succinoyl-beta-D-Glc-(1->3)-beta-D-Glc-(1->6)-beta-D-Glc-(1->6)-beta-D-Glc-(1->4)-6-O-acetyl-beta-D-Glc-(1->4)-beta-D-Glc-(1->3)-alpha-D-Gal-PP-Und <=> UDP + H+ + beta-D-Glc-(1->3)-6-O-succinoyl-beta-D-Glc-(1->3)-beta-D-Glc-(1->6)-beta-D-Glc-(1->6)-beta-D-Glc-(1->4)-6-O-acetyl-beta-D-Glc-(1->4)-beta-D-Glc-(1->3)-alpha-D-Gal-PP-Und (rxn59018)